# Uridylyl-[protein-PII]
KEGG compound C05326
Also called: Uridylylated nitrogen regulatory protein P-II; P-II-UMP

[Properties]
- Formula: C19H21N4O11PR2

[Reactions]
- UTP + [Protein-PII] <=> Diphosphate + Uridylyl-[protein-PII] (R04733, EC 2.7.7.59)

[Comment]
- Generic compound in reaction hierarchy

[Cross-references]
- PubChem: 7707
